GSK3B (glycogen synthase kinase 3 beta)
Oryctolagus cuniculus, PhosphoSitePlus kinase-substrate dataset

Notation: residue and position, then seven residues on each side, with modifiable residues in lower case

Substrates (2):
- GYS1 (glycogen synthase 1): S649 VPPsPSLsRHSsPHQ in Glycogen_syn (in vitro); S641 YRYPRPAsVPPsPSL in Glycogen_syn (in vitro); S645 RPAsVPPsPSLsRHS in Glycogen_syn (in vitro); S653 PSLsRHSsPHQsEDE in Glycogen_syn (in vitro); S645 RPAsVPPsPSLsRHS in Glycogen_syn (in vitro, human kinase); S653 PSLsRHSsPHQsEDE in Glycogen_syn (in vitro, human kinase); S649 VPPsPSLsRHSsPHQ in Glycogen_syn (in vitro, human kinase); S641 YRYPRPAsVPPsPSL in Glycogen_syn (in vitro, human kinase)
- SLC9A3 (solute carrier family 9 member A3): S526 MRQsAQKsRDRILNV (in vivo, human kinase)
